Automatic matches of the figure's words to Homo sapiens gene names (unchecked): REV1, GATA3, CHEK1, RASA1

Caption: HDR and mutagenic TLS function sequentially and are regulated in concert with checkpoint signaling to maximize the potential for error-free post-replication repair. The DNA damage checkpoint response to UV delays mitosis to allow HDR to complete error-free PRR using redundant information within the sister chromatids. Rad51 recombinase is required to prevent mutagenic TLS by Rev1 and Polζ during the checkpoint delay. A pathway mediated by Rhp18, Rad8, and Polη makes a more limited contribution to PRR at CPDs during the checkpoint delay and may continue to function after the G2/M checkpoint (not shown). After the G2/M checkpoint, cells lose the capacity to complete HDR and rely on Rev1 and Polζ to restore the continuity of the double helix. We suggest that the structures repaired by Rev1 and Polζ are formed most frequently in regions of the genome that remain unreplicated after the G2/M checkpoint. Gaps may form in such regions when replication forks encounter lesions (post-replicative daughter-strand gaps) or when an unreplicated region is unwound during mitosis (mitotic daughter-stand gaps). Rev1 and Polζ may begin to function immediately after cells pass the G2/M checkpoint or, more likely, gain access to DNA when HDR is inactivated at the metaphase-to-anaphase transition.
Paper: Coordination of DNA damage tolerance mechanisms with cell cycle progression in fission yeast. A. John Callegari, et al. Cell Cycle. 2016;15(2):261-273. PMC5007584, F6
Pathway figure: HDR and mutagenic TLS function sequentially and are regulated in concert with checkpoint signaling to maximize the potential for error-free post-replication repair
